Heterocyclic Compounds, 3-Ring
Rattus norvegicus, Comparative Toxicogenomics Database, MeSH D006575

Heterocyclic Compounds, 3-Ring results in decreased expression of mRNA:
- Aqp5, Cav1 (PMID 26833564)

Heterocyclic Compounds, 3-Ring results in increased expression of mRNA:
- Sftpb, Sftpc (PMID 26833564)

Heterocyclic Compounds, 3-Ring results in decreased expression of protein:
- Aqp5 (PMID 26833564)

Heterocyclic Compounds, 3-Ring results in decreased phosphorylation of protein:
- Ep300 (PMID 26833564)

Heterocyclic Compounds, 3-Ring results in increased expression of protein:
- Sftpc (PMID 26833564)

Interactions in context:
- Heterocyclic Compounds, 3-Ring inhibits the reaction [EP300 protein results in increased expression of AQP5 mRNA] (PMID 26833564)
- Heterocyclic Compounds, 3-Ring inhibits the reaction [EP300 protein binds to CTNNB1 protein] (PMID 26833564)

Effects on cell and tissue processes:
- [Heterocyclic Compounds, 3-Ring inhibits the reaction [EP300 protein binds to CTNNB1 protein]] which results in decreased lung epithelial cell differentiation, in Pulmonary Alveoli, Epithelial Cells, Cells, Cultured (PMID 26833564)
- Heterocyclic Compounds, 3-Ring results in decreased morphogenesis of an epithelium, in Pulmonary Alveoli, Epithelium, Cells, Cultured (PMID 26833564)
- Heterocyclic Compounds, 3-Ring results in decreased type I pneumocyte differentiation, in Pulmonary Alveoli, Epithelial Cells, Cells, Cultured (PMID 26833564)
